A pathway curated in 52 organisms.

Members:
- 2,3-dihydroxyphenylpropionate/2,3-dihydroxicinnamic acid 1,2-dioxygenase (EC 1.13.11.16), 38 proteins: 3-(2,3-dihydroxyphenyl)propanoate + O2 = (2Z,4E)-2-hydroxy-6-oxonona-2,4-dienedioate + H(+); (2E)-3-(2,3-dihydroxyphenyl)prop-2-enoate + O2 = (2Z,4E,7E)-2-hydroxy-6-oxonona-2,4,7-trienedioate + H(+)
- 3-(3-hydroxy-phenyl)propionate/3-hydroxycinnamic acid hydroxylase (EC 1.14.13.127), 29 proteins: 3-(3-hydroxyphenyl)propanoate + NADH + O2 + H(+) = 3-(2,3-dihydroxyphenyl)propanoate + NAD(+) + H2O; (2E)-3-(3-hydroxyphenyl)prop-2-enoate + NADH + O2 + H(+) = (2E)-3-(2,3-dihydroxyphenyl)prop-2-enoate + NAD(+) + H2O
- 3-phenylpropionate-dihydrodiol/cinnamic acid-dihydrodiol dehydrogenase (EC 1.3.1.87), 20 proteins: 3-(cis-5,6-dihydroxycyclohexa-1,3-dien-1-yl)propanoate + NAD(+) = 3-(2,3-dihydroxyphenyl)propanoate + NADH + H(+); (2E)-3-(cis-5,6-dihydroxycyclohexa-1,3-dien-1-yl)prop-2-enoate + NAD(+) = (2E)-3-(2,3-dihydroxyphenyl)prop-2-enoate + NADH + H(+)
- 3-phenylpropionate/cinnamic acid dioxygenase subunit beta (EC 1.14.12.19), 19 proteins: 3-phenylpropanoate + NADH + O2 + H(+) = 3-(cis-5,6-dihydroxycyclohexa-1,3-dien-1-yl)propanoate + NAD(+); (E)-cinnamate + NADH + O2 + H(+) = (2E)-3-(cis-5,6-dihydroxycyclohexa-1,3-dien-1-yl)prop-2-enoate + NAD(+)
- 2-hydroxy-6-oxononadienedioate/2-hydroxy-6-oxononatrienedioate hydrolase (EC 3.7.1.14), 18 proteins: (2Z,4E)-2-hydroxy-6-oxonona-2,4-dienedioate + H2O = (2Z)-2-hydroxypenta-2,4-dienoate + succinate + H(+); (2Z,4E,7E)-2-hydroxy-6-oxonona-2,4,7-trienedioate + H2O = (2Z)-2-hydroxypenta-2,4-dienoate + fumarate + H(+)
- 2-keto-4-pentenoate hydratase (EC 4.2.1.80), 18 proteins: (S)-4-hydroxy-2-oxopentanoate = (2Z)-2-hydroxypenta-2,4-dienoate + H2O
- 4-hydroxy-2-oxovalerate aldolase (EC 4.1.3.39), 18 proteins: (S)-4-hydroxy-2-oxopentanoate = acetaldehyde + pyruvate
- Acetaldehyde dehydrogenase (EC 1.2.1.10), 18 proteins: acetaldehyde + NAD(+) + CoA = acetyl-CoA + NADH + H(+)
- 3-phenylpropionate/cinnamic acid dioxygenase ferredoxin--NAD(+) reductase component (EC 1.18.1.3), 16 proteins: 2 reduced [2Fe-2S]-[ferredoxin] + NAD(+) + H(+) = 2 oxidized [2Fe-2S]-[ferredoxin] + NADH
- 3-phenylpropionate/cinnamic acid dioxygenase ferredoxin subunit, 9 proteins
- 3-phenylpropionate/cinnamic acid dioxygenase subunit alpha (EC 1.14.12.19), 8 proteins: 3-phenylpropanoate + NADH + O2 + H(+) = 3-(cis-5,6-dihydroxycyclohexa-1,3-dien-1-yl)propanoate + NAD(+); (E)-cinnamate + NADH + O2 + H(+) = (2E)-3-(cis-5,6-dihydroxycyclohexa-1,3-dien-1-yl)prop-2-enoate + NAD(+)
- 2,3-dihydroxyphenylpropionate/2,3-dihydroxicinnamic acid 1,2-dioxygenase 1 (EC 1.13.11.16), 2 proteins: 3-(2,3-dihydroxyphenyl)propanoate + O2 = (2Z,4E)-2-hydroxy-6-oxonona-2,4-dienedioate + H(+); (2E)-3-(2,3-dihydroxyphenyl)prop-2-enoate + O2 = (2Z,4E,7E)-2-hydroxy-6-oxonona-2,4,7-trienedioate + H(+)
- 2,3-dihydroxyphenylpropionate/2,3-dihydroxicinnamic acid 1,2-dioxygenase 2 (EC 1.13.11.16), 2 proteins: 3-(2,3-dihydroxyphenyl)propanoate + O2 = (2Z,4E)-2-hydroxy-6-oxonona-2,4-dienedioate + H(+); (2E)-3-(2,3-dihydroxyphenyl)prop-2-enoate + O2 = (2Z,4E,7E)-2-hydroxy-6-oxonona-2,4,7-trienedioate + H(+)
- 2-hydroxy-6-oxononadienedioate/2-hydroxy-6-oxononatrienedioate hydrolase 1 (EC 3.7.1.14), 2 proteins: (2Z,4E)-2-hydroxy-6-oxonona-2,4-dienedioate + H2O = (2Z)-2-hydroxypenta-2,4-dienoate + succinate + H(+); (2Z,4E,7E)-2-hydroxy-6-oxonona-2,4,7-trienedioate + H2O = (2Z)-2-hydroxypenta-2,4-dienoate + fumarate + H(+)
- 2-hydroxy-6-oxononadienedioate/2-hydroxy-6-oxononatrienedioate hydrolase 2 (EC 3.7.1.14), 2 proteins: (2Z,4E)-2-hydroxy-6-oxonona-2,4-dienedioate + H2O = (2Z)-2-hydroxypenta-2,4-dienoate + succinate + H(+); (2Z,4E,7E)-2-hydroxy-6-oxonona-2,4,7-trienedioate + H2O = (2Z)-2-hydroxypenta-2,4-dienoate + fumarate + H(+)
- 2-keto-4-pentenoate hydratase 1 (EC 4.2.1.80), 2 proteins: (S)-4-hydroxy-2-oxopentanoate = (2Z)-2-hydroxypenta-2,4-dienoate + H2O
- 2-keto-4-pentenoate hydratase 2 (EC 4.2.1.80), 2 proteins: (S)-4-hydroxy-2-oxopentanoate = (2Z)-2-hydroxypenta-2,4-dienoate + H2O
- 3-(3-hydroxy-phenyl)propionate/3-hydroxycinnamic acid hydroxylase 1 (EC 1.14.13.127), 1 protein: 3-(3-hydroxyphenyl)propanoate + NADH + O2 + H(+) = 3-(2,3-dihydroxyphenyl)propanoate + NAD(+) + H2O; (2E)-3-(3-hydroxyphenyl)prop-2-enoate + NADH + O2 + H(+) = (2E)-3-(2,3-dihydroxyphenyl)prop-2-enoate + NAD(+) + H2O
- 3-(3-hydroxy-phenyl)propionate/3-hydroxycinnamic acid hydroxylase 2 (EC 1.14.13.127), 1 protein: 3-(3-hydroxyphenyl)propanoate + NADH + O2 + H(+) = 3-(2,3-dihydroxyphenyl)propanoate + NAD(+) + H2O; (2E)-3-(3-hydroxyphenyl)prop-2-enoate + NADH + O2 + H(+) = (2E)-3-(2,3-dihydroxyphenyl)prop-2-enoate + NAD(+) + H2O
- 2-keto-4-pentenoate hydratase 3 (EC 4.2.1.80), 1 protein: (S)-4-hydroxy-2-oxopentanoate = (2Z)-2-hydroxypenta-2,4-dienoate + H2O

Pathway: 3-phenylpropanoate degradation (aromatic compound metabolism).
